A compound

Properties:
- Formula: C10H14N5O6PS2
- Exact mass: 395.0123
- Mol weight: 395.36

Reactions:
- Precursor Z + 2 Thiocarboxy-[sulfur-carrier protein] <=> this compound + 2 Sulfur-carrier protein (R09395, EC 2.8.1.12)
- ATP + this compound <=> Diphosphate + Adenylated molybdopterin (R09726, EC 2.7.7.75)

Pathways:
- Folate biosynthesis (map00790)
- Metabolic pathways (map01100)
- Biosynthesis of cofactors (map01240)
- Sulfur relay system (map04122)

Modules:
- Molybdenum cofactor biosynthesis, GTP => molybdenum cofactor (M00880)

This compound is Molybdopterin.
KEGG compound C05924
Also called: Pyranopterin; H2Dtpp-mP

Cross-references:
- PubChem: 8212
- ChEBI: 44074
- KNApSAcK: C00000774
- PDB-CCD: MTE[PDBj]
- J-GLOBAL: J1.100.870D
